Acrolein (part 24 of 29)
Homo sapiens, Comparative Toxicogenomics Database, MeSH D000171

- [Acrolein co-treated with methacrylaldehyde co-treated with alpha-pinene co-treated with Ozone] results in increased oxidation of STK16 mRNA (PMID 32699268)
- [Air Pollutants results in increased abundance of [Acrolein co-treated with methacrylaldehyde co-treated with alpha-pinene co-treated with Ozone]] which results in increased oxidation of STK16 mRNA (PMID 32699268)
- [Acrolein co-treated with methacrylaldehyde co-treated with alpha-pinene co-treated with Ozone] results in increased expression of STK33 mRNA (PMID 32699268)
- [Air Pollutants results in increased abundance of [Acrolein co-treated with methacrylaldehyde co-treated with alpha-pinene co-treated with Ozone]] which results in increased expression of STK33 mRNA (PMID 32699268)
- [Acrolein co-treated with methacrylaldehyde co-treated with Ozone] results in increased oxidation of STK4 mRNA (PMID 32845096)
- [Acrolein co-treated with methacrylaldehyde co-treated with Ozone] results in increased oxidation of STON2 mRNA (PMID 32845096)
- [Acrolein co-treated with methacrylaldehyde co-treated with alpha-pinene co-treated with Ozone] results in increased expression of and results in increased oxidation of STRADA mRNA (PMID 32699268)
- [Acrolein co-treated with methacrylaldehyde co-treated with Ozone] results in increased expression of STRADA mRNA (PMID 32845096)
- [Air Pollutants results in increased abundance of [Acrolein co-treated with methacrylaldehyde co-treated with alpha-pinene co-treated with Ozone]] which results in increased expression of and results in increased oxidation of STRADA mRNA (PMID 32699268)
- [Acrolein co-treated with methacrylaldehyde co-treated with Ozone] results in decreased expression of STRN4 mRNA (PMID 32845096)
- [Acrolein co-treated with methacrylaldehyde co-treated with alpha-pinene co-treated with Ozone] results in increased expression of STX16 mRNA (PMID 32699268)
- [Air Pollutants results in increased abundance of [Acrolein co-treated with methacrylaldehyde co-treated with alpha-pinene co-treated with Ozone]] which results in increased expression of STX16 mRNA (PMID 32699268)
- [Acrolein co-treated with methacrylaldehyde co-treated with alpha-pinene co-treated with Ozone] results in increased expression of STX1A mRNA (PMID 32699268)
- [Air Pollutants results in increased abundance of [Acrolein co-treated with methacrylaldehyde co-treated with alpha-pinene co-treated with Ozone]] which results in increased expression of STX1A mRNA (PMID 32699268)
- [Acrolein co-treated with methacrylaldehyde co-treated with Ozone] results in decreased expression of STX3 mRNA (PMID 32845096)
- [Acrolein co-treated with methacrylaldehyde co-treated with alpha-pinene co-treated with Ozone] results in increased oxidation of STXBP2 mRNA (PMID 32699268)
- [Air Pollutants results in increased abundance of [Acrolein co-treated with methacrylaldehyde co-treated with alpha-pinene co-treated with Ozone]] which results in increased oxidation of STXBP2 mRNA (PMID 32699268)
- [Acrolein co-treated with methacrylaldehyde co-treated with alpha-pinene co-treated with Ozone] results in increased oxidation of SUCLA2 mRNA (PMID 32699268)
- [Air Pollutants results in increased abundance of [Acrolein co-treated with methacrylaldehyde co-treated with alpha-pinene co-treated with Ozone]] which results in increased oxidation of SUCLA2 mRNA (PMID 32699268)
- [Acrolein co-treated with methacrylaldehyde co-treated with alpha-pinene co-treated with Ozone] results in increased oxidation of SUCLG2 mRNA (PMID 32699268)
- [Air Pollutants results in increased abundance of [Acrolein co-treated with methacrylaldehyde co-treated with alpha-pinene co-treated with Ozone]] which results in increased oxidation of SUCLG2 mRNA (PMID 32699268)
- [Acrolein co-treated with methacrylaldehyde co-treated with alpha-pinene co-treated with Ozone] results in increased expression of SUGP2 mRNA (PMID 32699268)
- [Air Pollutants results in increased abundance of [Acrolein co-treated with methacrylaldehyde co-treated with alpha-pinene co-treated with Ozone]] which results in increased expression of SUGP2 mRNA (PMID 32699268)
- [Acrolein co-treated with methacrylaldehyde co-treated with Ozone] results in increased oxidation of SUMF2 mRNA (PMID 32845096)
- [Acrolein co-treated with methacrylaldehyde co-treated with alpha-pinene co-treated with Ozone] results in increased oxidation of SUMO1 mRNA (PMID 32699268)
- [Air Pollutants results in increased abundance of [Acrolein co-treated with methacrylaldehyde co-treated with alpha-pinene co-treated with Ozone]] which results in increased oxidation of SUMO1 mRNA (PMID 32699268)
- [Acrolein co-treated with methacrylaldehyde co-treated with alpha-pinene co-treated with Ozone] results in decreased expression of SUN1 mRNA (PMID 32699268)
- [Air Pollutants results in increased abundance of [Acrolein co-treated with methacrylaldehyde co-treated with alpha-pinene co-treated with Ozone]] which results in decreased expression of SUN1 mRNA (PMID 32699268)
- [Acrolein co-treated with methacrylaldehyde co-treated with alpha-pinene co-treated with Ozone] results in increased expression of SUPT20H mRNA (PMID 32699268)
- [Air Pollutants results in increased abundance of [Acrolein co-treated with methacrylaldehyde co-treated with alpha-pinene co-treated with Ozone]] which results in increased expression of SUPT20H mRNA (PMID 32699268)
- [Acrolein co-treated with methacrylaldehyde co-treated with alpha-pinene co-treated with Ozone] results in decreased expression of SVEP1 mRNA (PMID 32699268)
- [Air Pollutants results in increased abundance of [Acrolein co-treated with methacrylaldehyde co-treated with alpha-pinene co-treated with Ozone]] which results in decreased expression of SVEP1 mRNA (PMID 32699268)
- [Acrolein co-treated with methacrylaldehyde co-treated with alpha-pinene co-treated with Ozone] results in increased oxidation of SVIL mRNA (PMID 32699268)
- [Air Pollutants results in increased abundance of [Acrolein co-treated with methacrylaldehyde co-treated with alpha-pinene co-treated with Ozone]] which results in increased oxidation of SVIL mRNA (PMID 32699268)
- [Acrolein co-treated with methacrylaldehyde co-treated with alpha-pinene co-treated with Ozone] results in increased oxidation of SWAP70 mRNA (PMID 32699268)
- [Air Pollutants results in increased abundance of [Acrolein co-treated with methacrylaldehyde co-treated with alpha-pinene co-treated with Ozone]] which results in increased oxidation of SWAP70 mRNA (PMID 32699268)
- [Acrolein co-treated with methacrylaldehyde co-treated with alpha-pinene co-treated with Ozone] results in increased expression of SWT1 mRNA (PMID 32699268)
- [Air Pollutants results in increased abundance of [Acrolein co-treated with methacrylaldehyde co-treated with alpha-pinene co-treated with Ozone]] which results in increased expression of SWT1 mRNA (PMID 32699268)
- [Acrolein co-treated with methacrylaldehyde co-treated with Ozone] results in decreased expression of SYK mRNA (PMID 32845096)
- [Acrolein co-treated with methacrylaldehyde co-treated with alpha-pinene co-treated with Ozone] results in decreased expression of SYNE2 mRNA (PMID 32699268)
- [Acrolein co-treated with methacrylaldehyde co-treated with Ozone] results in increased oxidation of SYNE2 mRNA (PMID 32845096)
- [Air Pollutants results in increased abundance of [Acrolein co-treated with methacrylaldehyde co-treated with alpha-pinene co-treated with Ozone]] which results in decreased expression of SYNE2 mRNA (PMID 32699268)
- [Acrolein co-treated with methacrylaldehyde co-treated with alpha-pinene co-treated with Ozone] results in increased oxidation of SYNM mRNA (PMID 32699268)
- [Air Pollutants results in increased abundance of [Acrolein co-treated with methacrylaldehyde co-treated with alpha-pinene co-treated with Ozone]] which results in increased oxidation of SYNM mRNA (PMID 32699268)
- [Acrolein co-treated with methacrylaldehyde co-treated with alpha-pinene co-treated with Ozone] results in increased oxidation of SYS1 mRNA (PMID 32699268)
- [Air Pollutants results in increased abundance of [Acrolein co-treated with methacrylaldehyde co-treated with alpha-pinene co-treated with Ozone]] which results in increased oxidation of SYS1 mRNA (PMID 32699268)
- [Acrolein co-treated with methacrylaldehyde co-treated with alpha-pinene co-treated with Ozone] results in increased oxidation of SYT12 mRNA (PMID 32699268)
- [Air Pollutants results in increased abundance of [Acrolein co-treated with methacrylaldehyde co-treated with alpha-pinene co-treated with Ozone]] which results in increased oxidation of SYT12 mRNA (PMID 32699268)
- [Acrolein co-treated with methacrylaldehyde co-treated with alpha-pinene co-treated with Ozone] results in decreased expression of SYTL4 mRNA (PMID 32699268)
- [Air Pollutants results in increased abundance of [Acrolein co-treated with methacrylaldehyde co-treated with alpha-pinene co-treated with Ozone]] which results in decreased expression of SYTL4 mRNA (PMID 32699268)
- [Acrolein co-treated with methacrylaldehyde co-treated with alpha-pinene co-treated with Ozone] results in increased expression of TACC2 mRNA (PMID 32699268)
- [Air Pollutants results in increased abundance of [Acrolein co-treated with methacrylaldehyde co-treated with alpha-pinene co-treated with Ozone]] which results in increased expression of TACC2 mRNA (PMID 32699268)
- [Acrolein co-treated with methacrylaldehyde co-treated with alpha-pinene co-treated with Ozone] results in increased oxidation of TACC3 mRNA (PMID 32699268)
- [Air Pollutants results in increased abundance of [Acrolein co-treated with methacrylaldehyde co-treated with alpha-pinene co-treated with Ozone]] which results in increased oxidation of TACC3 mRNA (PMID 32699268)
- [Acrolein co-treated with methacrylaldehyde co-treated with alpha-pinene co-treated with Ozone] results in increased oxidation of TADA2A mRNA (PMID 32699268)
- [Air Pollutants results in increased abundance of [Acrolein co-treated with methacrylaldehyde co-treated with alpha-pinene co-treated with Ozone]] which results in increased oxidation of TADA2A mRNA (PMID 32699268)
- [Acrolein co-treated with methacrylaldehyde co-treated with alpha-pinene co-treated with Ozone] results in decreased expression of and results in increased oxidation of TADA3 mRNA (PMID 32699268)
- [Air Pollutants results in increased abundance of [Acrolein co-treated with methacrylaldehyde co-treated with alpha-pinene co-treated with Ozone]] which results in decreased expression of and results in increased oxidation of TADA3 mRNA (PMID 32699268)
- [Acrolein co-treated with methacrylaldehyde co-treated with alpha-pinene co-treated with Ozone] results in decreased expression of TAF1 mRNA (PMID 32699268)
- [Air Pollutants results in increased abundance of [Acrolein co-treated with methacrylaldehyde co-treated with alpha-pinene co-treated with Ozone]] which results in decreased expression of TAF1 mRNA (PMID 32699268)
- [Acrolein co-treated with methacrylaldehyde co-treated with alpha-pinene co-treated with Ozone] results in increased expression of TAF6 mRNA (PMID 32699268)
- [Acrolein co-treated with methacrylaldehyde co-treated with Ozone] results in increased expression of TAF6 mRNA (PMID 32845096)
- [Air Pollutants results in increased abundance of [Acrolein co-treated with methacrylaldehyde co-treated with alpha-pinene co-treated with Ozone]] which results in increased expression of TAF6 mRNA (PMID 32699268)
- [Acrolein co-treated with methacrylaldehyde co-treated with alpha-pinene co-treated with Ozone] results in increased oxidation of TAGLN mRNA (PMID 32699268)
- [Air Pollutants results in increased abundance of [Acrolein co-treated with methacrylaldehyde co-treated with alpha-pinene co-treated with Ozone]] which results in increased oxidation of TAGLN mRNA (PMID 32699268)
- [Acrolein co-treated with methacrylaldehyde co-treated with Ozone] results in increased expression of TANGO2 mRNA (PMID 32845096)
- [Acrolein co-treated with methacrylaldehyde co-treated with alpha-pinene co-treated with Ozone] results in decreased expression of TAOK2 mRNA (PMID 32699268)
- [Air Pollutants results in increased abundance of [Acrolein co-treated with methacrylaldehyde co-treated with alpha-pinene co-treated with Ozone]] which results in decreased expression of TAOK2 mRNA (PMID 32699268)
- [Acrolein co-treated with methacrylaldehyde co-treated with alpha-pinene co-treated with Ozone] results in increased oxidation of TAP1 mRNA (PMID 32699268)
- [Air Pollutants results in increased abundance of [Acrolein co-treated with methacrylaldehyde co-treated with alpha-pinene co-treated with Ozone]] which results in increased oxidation of TAP1 mRNA (PMID 32699268)
- [Acrolein co-treated with methacrylaldehyde co-treated with alpha-pinene co-treated with Ozone] results in increased expression of TARDBP mRNA (PMID 32699268)
- [Air Pollutants results in increased abundance of [Acrolein co-treated with methacrylaldehyde co-treated with alpha-pinene co-treated with Ozone]] which results in increased expression of TARDBP mRNA (PMID 32699268)
- [Acrolein co-treated with methacrylaldehyde co-treated with Ozone] results in increased oxidation of TARS mRNA (PMID 32845096)
- [Acrolein co-treated with methacrylaldehyde co-treated with alpha-pinene co-treated with Ozone] results in increased oxidation of TARS1 mRNA (PMID 32699268)
- [Air Pollutants results in increased abundance of [Acrolein co-treated with methacrylaldehyde co-treated with alpha-pinene co-treated with Ozone]] which results in increased oxidation of TARS1 mRNA (PMID 32699268)
- [Acrolein co-treated with methacrylaldehyde co-treated with alpha-pinene co-treated with Ozone] results in increased oxidation of TASOR mRNA (PMID 32699268)
- [Air Pollutants results in increased abundance of [Acrolein co-treated with methacrylaldehyde co-treated with alpha-pinene co-treated with Ozone]] which results in increased oxidation of TASOR mRNA (PMID 32699268)
- [Acrolein co-treated with methacrylaldehyde co-treated with alpha-pinene co-treated with Ozone] results in increased oxidation of TATDN1 mRNA (PMID 32699268)
- [Air Pollutants results in increased abundance of [Acrolein co-treated with methacrylaldehyde co-treated with alpha-pinene co-treated with Ozone]] which results in increased oxidation of TATDN1 mRNA (PMID 32699268)
- [Acrolein co-treated with methacrylaldehyde co-treated with alpha-pinene co-treated with Ozone] results in increased oxidation of TATDN3 mRNA (PMID 32699268)
- [Air Pollutants results in increased abundance of [Acrolein co-treated with methacrylaldehyde co-treated with alpha-pinene co-treated with Ozone]] which results in increased oxidation of TATDN3 mRNA (PMID 32699268)
- [Acrolein co-treated with methacrylaldehyde co-treated with alpha-pinene co-treated with Ozone] results in increased oxidation of TBC1D1 mRNA (PMID 32699268)
- [Air Pollutants results in increased abundance of [Acrolein co-treated with methacrylaldehyde co-treated with alpha-pinene co-treated with Ozone]] which results in increased oxidation of TBC1D1 mRNA (PMID 32699268)
- [Acrolein co-treated with methacrylaldehyde co-treated with alpha-pinene co-treated with Ozone] results in decreased expression of and results in increased oxidation of TBC1D14 mRNA (PMID 32699268)
- [Air Pollutants results in increased abundance of [Acrolein co-treated with methacrylaldehyde co-treated with alpha-pinene co-treated with Ozone]] which results in decreased expression of and results in increased oxidation of TBC1D14 mRNA (PMID 32699268)
- [Acrolein co-treated with methacrylaldehyde co-treated with alpha-pinene co-treated with Ozone] results in increased oxidation of TBC1D15 mRNA (PMID 32699268)
- [Air Pollutants results in increased abundance of [Acrolein co-treated with methacrylaldehyde co-treated with alpha-pinene co-treated with Ozone]] which results in increased oxidation of TBC1D15 mRNA (PMID 32699268)
- [Acrolein co-treated with methacrylaldehyde co-treated with alpha-pinene co-treated with Ozone] results in increased oxidation of TBC1D16 mRNA (PMID 32699268)
- [Air Pollutants results in increased abundance of [Acrolein co-treated with methacrylaldehyde co-treated with alpha-pinene co-treated with Ozone]] which results in increased oxidation of TBC1D16 mRNA (PMID 32699268)
- [Acrolein co-treated with methacrylaldehyde co-treated with Ozone] results in increased oxidation of TBC1D2 mRNA (PMID 32845096)
- [Acrolein co-treated with methacrylaldehyde co-treated with alpha-pinene co-treated with Ozone] results in increased oxidation of TBC1D23 mRNA (PMID 32699268)
- [Acrolein co-treated with methacrylaldehyde co-treated with Ozone] results in increased oxidation of TBC1D23 mRNA (PMID 32845096)
- [Air Pollutants results in increased abundance of [Acrolein co-treated with methacrylaldehyde co-treated with alpha-pinene co-treated with Ozone]] which results in increased oxidation of TBC1D23 mRNA (PMID 32699268)
- [Acrolein co-treated with methacrylaldehyde co-treated with alpha-pinene co-treated with Ozone] results in increased oxidation of TBC1D5 mRNA (PMID 32699268)
- [Air Pollutants results in increased abundance of [Acrolein co-treated with methacrylaldehyde co-treated with alpha-pinene co-treated with Ozone]] which results in increased oxidation of TBC1D5 mRNA (PMID 32699268)
- [Acrolein co-treated with methacrylaldehyde co-treated with alpha-pinene co-treated with Ozone] results in increased oxidation of TBC1D9B mRNA (PMID 32699268)
- [Acrolein co-treated with methacrylaldehyde co-treated with Ozone] results in increased oxidation of TBC1D9B mRNA (PMID 32845096)
- [Air Pollutants results in increased abundance of [Acrolein co-treated with methacrylaldehyde co-treated with alpha-pinene co-treated with Ozone]] which results in increased oxidation of TBC1D9B mRNA (PMID 32699268)
- [Acrolein co-treated with methacrylaldehyde co-treated with alpha-pinene co-treated with Ozone] results in increased expression of TBCD mRNA (PMID 32699268)
- [Acrolein co-treated with methacrylaldehyde co-treated with Ozone] results in increased expression of TBCD mRNA (PMID 32845096)
- [Air Pollutants results in increased abundance of [Acrolein co-treated with methacrylaldehyde co-treated with alpha-pinene co-treated with Ozone]] which results in increased expression of TBCD mRNA (PMID 32699268)
- [Acrolein co-treated with methacrylaldehyde co-treated with alpha-pinene co-treated with Ozone] results in increased oxidation of TBK1 mRNA (PMID 32699268)
- [Air Pollutants results in increased abundance of [Acrolein co-treated with methacrylaldehyde co-treated with alpha-pinene co-treated with Ozone]] which results in increased oxidation of TBK1 mRNA (PMID 32699268)
- [Acrolein co-treated with methacrylaldehyde co-treated with alpha-pinene co-treated with Ozone] results in increased oxidation of TBL3 mRNA (PMID 32699268)
- [Air Pollutants results in increased abundance of [Acrolein co-treated with methacrylaldehyde co-treated with alpha-pinene co-treated with Ozone]] which results in increased oxidation of TBL3 mRNA (PMID 32699268)
- [Acrolein co-treated with methacrylaldehyde co-treated with alpha-pinene co-treated with Ozone] results in decreased expression of TCEAL1 mRNA (PMID 32699268)
- [Air Pollutants results in increased abundance of [Acrolein co-treated with methacrylaldehyde co-treated with alpha-pinene co-treated with Ozone]] which results in decreased expression of TCEAL1 mRNA (PMID 32699268)
- [Acrolein co-treated with methacrylaldehyde co-treated with alpha-pinene co-treated with Ozone] results in increased oxidation of TCERG1 mRNA (PMID 32699268)
- [Air Pollutants results in increased abundance of [Acrolein co-treated with methacrylaldehyde co-treated with alpha-pinene co-treated with Ozone]] which results in increased oxidation of TCERG1 mRNA (PMID 32699268)
- [Acrolein co-treated with methacrylaldehyde co-treated with alpha-pinene co-treated with Ozone] results in increased expression of and results in increased oxidation of TCF12 mRNA (PMID 32699268)
- [Acrolein co-treated with methacrylaldehyde co-treated with Ozone] results in increased oxidation of TCF12 mRNA (PMID 32845096)
- [Air Pollutants results in increased abundance of [Acrolein co-treated with methacrylaldehyde co-treated with alpha-pinene co-treated with Ozone]] which results in increased expression of and results in increased oxidation of TCF12 mRNA (PMID 32699268)
- [Acrolein co-treated with methacrylaldehyde co-treated with alpha-pinene co-treated with Ozone] results in increased oxidation of TCF19 mRNA (PMID 32699268)
- [Air Pollutants results in increased abundance of [Acrolein co-treated with methacrylaldehyde co-treated with alpha-pinene co-treated with Ozone]] which results in increased oxidation of TCF19 mRNA (PMID 32699268)
- [Acrolein co-treated with methacrylaldehyde co-treated with alpha-pinene co-treated with Ozone] results in increased oxidation of TCF25 mRNA (PMID 32699268)
- [Air Pollutants results in increased abundance of [Acrolein co-treated with methacrylaldehyde co-treated with alpha-pinene co-treated with Ozone]] which results in increased oxidation of TCF25 mRNA (PMID 32699268)
- [Acrolein co-treated with methacrylaldehyde co-treated with alpha-pinene co-treated with Ozone] affects the expression of TCF4 mRNA (PMID 32699268)
- [Air Pollutants results in increased abundance of [Acrolein co-treated with methacrylaldehyde co-treated with alpha-pinene co-treated with Ozone]] which affects the expression of TCF4 mRNA (PMID 32699268)
- [Acrolein co-treated with methacrylaldehyde co-treated with alpha-pinene co-treated with Ozone] results in increased expression of TCF7L2 mRNA (PMID 32699268)
- [Air Pollutants results in increased abundance of [Acrolein co-treated with methacrylaldehyde co-treated with alpha-pinene co-treated with Ozone]] which results in increased expression of TCF7L2 mRNA (PMID 32699268)
- [Acrolein co-treated with methacrylaldehyde co-treated with alpha-pinene co-treated with Ozone] results in increased oxidation of TCHP mRNA (PMID 32699268)
- [Acrolein co-treated with methacrylaldehyde co-treated with Ozone] results in increased oxidation of TCHP mRNA (PMID 32845096)
- [Air Pollutants results in increased abundance of [Acrolein co-treated with methacrylaldehyde co-treated with alpha-pinene co-treated with Ozone]] which results in increased oxidation of TCHP mRNA (PMID 32699268)
- [Acrolein co-treated with methacrylaldehyde co-treated with alpha-pinene co-treated with Ozone] results in increased oxidation of TCOF1 mRNA (PMID 32699268)
- [Acrolein co-treated with methacrylaldehyde co-treated with Ozone] results in increased oxidation of TCOF1 mRNA (PMID 32845096)
- [Air Pollutants results in increased abundance of [Acrolein co-treated with methacrylaldehyde co-treated with alpha-pinene co-treated with Ozone]] which results in increased oxidation of TCOF1 mRNA (PMID 32699268)
- [Acrolein co-treated with methacrylaldehyde co-treated with alpha-pinene co-treated with Ozone] results in increased oxidation of TCP1 mRNA (PMID 32699268)
- [Air Pollutants results in increased abundance of [Acrolein co-treated with methacrylaldehyde co-treated with alpha-pinene co-treated with Ozone]] which results in increased oxidation of TCP1 mRNA (PMID 32699268)
- [Acrolein co-treated with methacrylaldehyde co-treated with alpha-pinene co-treated with Ozone] results in increased expression of TCTN1 mRNA (PMID 32699268)
- [Air Pollutants results in increased abundance of [Acrolein co-treated with methacrylaldehyde co-treated with alpha-pinene co-treated with Ozone]] which results in increased expression of TCTN1 mRNA (PMID 32699268)
- [Acrolein co-treated with methacrylaldehyde co-treated with alpha-pinene co-treated with Ozone] results in increased oxidation of TCTN3 mRNA (PMID 32699268)
- [Air Pollutants results in increased abundance of [Acrolein co-treated with methacrylaldehyde co-treated with alpha-pinene co-treated with Ozone]] which results in increased oxidation of TCTN3 mRNA (PMID 32699268)
- [Acrolein co-treated with methacrylaldehyde co-treated with alpha-pinene co-treated with Ozone] results in increased oxidation of TDG mRNA (PMID 32699268)
- [Air Pollutants results in increased abundance of [Acrolein co-treated with methacrylaldehyde co-treated with alpha-pinene co-treated with Ozone]] which results in increased oxidation of TDG mRNA (PMID 32699268)
- [Acrolein co-treated with methacrylaldehyde co-treated with alpha-pinene co-treated with Ozone] results in increased oxidation of TDP1 mRNA (PMID 32699268)
- [Air Pollutants results in increased abundance of [Acrolein co-treated with methacrylaldehyde co-treated with alpha-pinene co-treated with Ozone]] which results in increased oxidation of TDP1 mRNA (PMID 32699268)
- [Acrolein co-treated with methacrylaldehyde co-treated with alpha-pinene co-treated with Ozone] results in increased oxidation of TEAD4 mRNA (PMID 32699268)
- [Air Pollutants results in increased abundance of [Acrolein co-treated with methacrylaldehyde co-treated with alpha-pinene co-treated with Ozone]] which results in increased oxidation of TEAD4 mRNA (PMID 32699268)
- [Acrolein co-treated with methacrylaldehyde co-treated with alpha-pinene co-treated with Ozone] results in increased oxidation of TEDC1 mRNA (PMID 32699268)
- [Air Pollutants results in increased abundance of [Acrolein co-treated with methacrylaldehyde co-treated with alpha-pinene co-treated with Ozone]] which results in increased oxidation of TEDC1 mRNA (PMID 32699268)
- [Acrolein co-treated with methacrylaldehyde co-treated with alpha-pinene co-treated with Ozone] results in increased oxidation of TEDC2 mRNA (PMID 32699268)
- [Acrolein co-treated with methacrylaldehyde co-treated with Ozone] results in decreased expression of and results in increased oxidation of TEDC2 mRNA (PMID 32845096)
- [Air Pollutants results in increased abundance of [Acrolein co-treated with methacrylaldehyde co-treated with alpha-pinene co-treated with Ozone]] which results in increased oxidation of TEDC2 mRNA (PMID 32699268)
- [Acrolein co-treated with methacrylaldehyde co-treated with alpha-pinene co-treated with Ozone] results in decreased expression of TENT5A mRNA (PMID 32699268)
- [Air Pollutants results in increased abundance of [Acrolein co-treated with methacrylaldehyde co-treated with alpha-pinene co-treated with Ozone]] which results in decreased expression of TENT5A mRNA (PMID 32699268)
- [Acrolein co-treated with methacrylaldehyde co-treated with alpha-pinene co-treated with Ozone] results in increased expression of TEP1 mRNA (PMID 32699268)
- [Air Pollutants results in increased abundance of [Acrolein co-treated with methacrylaldehyde co-treated with alpha-pinene co-treated with Ozone]] which results in increased expression of TEP1 mRNA (PMID 32699268)
- [Acrolein co-treated with methacrylaldehyde co-treated with alpha-pinene co-treated with Ozone] results in increased oxidation of TERT mRNA (PMID 32699268)
- [Air Pollutants results in increased abundance of [Acrolein co-treated with methacrylaldehyde co-treated with alpha-pinene co-treated with Ozone]] which results in increased oxidation of TERT mRNA (PMID 32699268)
- [Acrolein co-treated with methacrylaldehyde co-treated with alpha-pinene co-treated with Ozone] results in increased oxidation of TES mRNA (PMID 32699268)
- [Air Pollutants results in increased abundance of [Acrolein co-treated with methacrylaldehyde co-treated with alpha-pinene co-treated with Ozone]] which results in increased oxidation of TES mRNA (PMID 32699268)
- [Acrolein co-treated with methacrylaldehyde co-treated with alpha-pinene co-treated with Ozone] results in increased oxidation of TEX264 mRNA (PMID 32699268)
- [Air Pollutants results in increased abundance of [Acrolein co-treated with methacrylaldehyde co-treated with alpha-pinene co-treated with Ozone]] which results in increased oxidation of TEX264 mRNA (PMID 32699268)
- 3,4-dihydroxyphenylethanol inhibits the reaction [Acrolein results in decreased expression of TFAM mRNA] (PMID 20938484)
- [Acrolein co-treated with methacrylaldehyde co-treated with Ozone] results in increased oxidation of TFDP2 mRNA (PMID 32845096)
- [Acrolein co-treated with methacrylaldehyde co-treated with alpha-pinene co-treated with Ozone] results in increased oxidation of TFIP11 mRNA (PMID 32699268)
- [Air Pollutants results in increased abundance of [Acrolein co-treated with methacrylaldehyde co-treated with alpha-pinene co-treated with Ozone]] which results in increased oxidation of TFIP11 mRNA (PMID 32699268)
- [Acrolein co-treated with methacrylaldehyde co-treated with alpha-pinene co-treated with Ozone] results in decreased expression of and results in increased oxidation of TFPI mRNA (PMID 32699268)
- [Air Pollutants results in increased abundance of [Acrolein co-treated with methacrylaldehyde co-treated with alpha-pinene co-treated with Ozone]] which results in decreased expression of and results in increased oxidation of TFPI mRNA (PMID 32699268)
- [Acrolein co-treated with methacrylaldehyde co-treated with alpha-pinene co-treated with Ozone] results in increased oxidation of TFRC mRNA (PMID 32699268)
- [Air Pollutants results in increased abundance of [Acrolein co-treated with methacrylaldehyde co-treated with alpha-pinene co-treated with Ozone]] which results in increased oxidation of TFRC mRNA (PMID 32699268)
